LONP1 in cardiovascular and pulmonary diseases
Role of LONP1 in human diseases: molecular mechanisms and therapeutic potential. Mingkang Li, et al. Cell Mol Biol Lett. 2026;31(NA). PMC12947462, F5

The role of LONP1 in cardiovascular and pulmonary diseases. A Cardiovascular diseases: Under hypoxic conditions, LONP1 promotes apoptosis by increasing ROS production. Conversely, during I/R, LONP1 maintains mitochondrial homeostasis by selectively degrading p-COX or inhibiting lactate production by degrading PDK4, thereby suppressing myocardial cell death. The downregulation of LONP1 in myocardial cells impairs the integrity of MAM, resulting in OPA1 processing and Drp1 expression, while reducing MFN1 expression, thereby enhancing mitochondrial fission. In addition, LONP1 ablation resulted in decreased expression levels of mitochondrial complexes I, II, III, and IV subunits. Concurrently, it led to the upregulation of various key metabolic enzymes, promoting metabolic reprogramming. These events culminate in cell death and contribute to heart failure. Additionally, LONP1 downregulation triggers compensatory metabolic remodeling via activation of the eIF2α/ATF4 signaling axis: ATF4 upregulates GLUT1 expression to enhance glycolytic energy supply, while directly inhibiting TFAM transcription, leading to reduced mtDNA replication. This cascade reaction ultimately leads to ROS production and DNA damage, causing cell death and cardiac developmental disorder. Moreover, the interaction between HMOX1 and LDHB enhances LONP1-mediated degradation of mitochondrial TFAM, causing mitochondrial dysfunction and macrophage death, which collectively contribute to atherosclerosis. B Pulmonary diseases: Downregulation of LONP1 promotes myofibroblast transformation by activating the PI3K/Akt/FGF2 pathway. Concurrently, LONP1 downregulation induces upregulation of TGF-β and PAI-1, thereby activating the p53/p21/Rb signaling axis, ultimately leading to AT2 cell aging and IPF occurrence. Furthermore, the downregulation of LONP1 triggers the PERK/eIF2 α/ATF4 cascade reaction, which in turn activates the ISR dominated by ATF4, ultimately inducing ciliary cell death and COPD development. Additionally, LONP1 promotes the proliferation and migration of pulmonary artery smooth muscle cells by degrading MPC1, thereby facilitating the progression of PH. LONP1, Lon protease 1; ROS, reactive oxygen species; I/R, ischemia/reperfusion; COX, cytochrome c oxidase; PDK4, pyruvate dehydrogenase kinase 4; MAM, mitochondria-associated endoplasmic reticulum membrane; OPA1, optic atrophy 1; Drp1, dynamin-related protein 1; MFN1, mitofusin 1; eIF2α, eukaryotic initiation factor 2α; ATF, transcription factor; GLUT1, glucose transporter 1; TFAM, mitochondrial transcription factor A; mtDNA, mitochondrial DNA; HMOX1, heme oxygenase 1; LDHB, lactate dehydrogenase B; PI3K, phosphatidylinositol 3-kinase; FGF2, fibroblast growth factor 2; TGF-β, transforming growth factor-β; PAI-1, plasminogen activator inhibitor-1; Rb, retinoblastoma; AT2, alveolar type 2; IPF, idiopathic pulmonary fibrosis; PERK, protein kinase R-like endoplasmic reticulum kinase; ISR, integrated stress response; COPD, chronic obstructive pulmonary disease; MPC1, mitochondrial pyruvate carrier 1; PH, pulmonary hypertension

Possible Homo sapiens genes, matched automatically to the figure's text: LONP1, PDK4, MFN1, HMOX1, EIF2A, LDHB, TFAM, ATF4, COPD, FGF2, MPC1
